Exosome-mediated microRNA-138/VEGF in endometriosis through inflammation and apoptosis via the NFKB signaling pathway
Exosome-mediated microRNA-138 and vascular endothelial growth factor in endometriosis through inflammation andapoptosis via the nuclear factor-κB signaling pathway. Aifeng Zhang, et al. Int J Mol Med. 2019 Jan;43(1):358-370. PMC6257842, F11

Exosome-mediated microRNA-138/VEGF in endometriosis through inflammation and apoptosis via the NF-κB signaling pathway. Down-regulation of MicroRNA-138 induced inflammation through NF-κB signaling pathway and promoted apoptosis through NF-κB/VEGF signaling pathway in endometriosis. miR, microRNA; VEGF, vascular endothelial growth factor; NF-κB, nuclear factor-κB; TNF-α, tumor necrosis factor α; IL, interleukin.

Automatic matches of the figure's words to Homo sapiens gene names (unchecked): VEGFA, VEGFB, VEGFC, VEGFD, PGF, TNF, IL6, IL1B, NFKB1, RELA, SYT1, GORASP1, WNK1
